Stat5a: innate immunity interactions
Curated in InnateDB. Organism: Mus musculus.

- Cish interacts with Stat5a (transcriptional regulation). electrophoretic mobility supershift assay, embryonic kidney cell line, PMID 15652752; transcriptional complementation assay, embryonic kidney cell line, PMID 9129017
- Csn2 interacts with Stat5a (physical association; Csn2 dna). chromatin immunoprecipitation assays, macrophage, bone marrow, PMID 18424709
- Gata2 interacts with Stat5a (physical association; Gata2 dna). chromatin immunoprecipitation assay, bone marrow, PMID 21186366
- Gzmb interacts with Stat5a (physical association; Gzmb dna). chromatin immunoprecipitation assays, CD8-positive, alpha-beta T cell, spleen, PMID 17125145
- INSR physically interacts with Stat5a (physical interaction). anti tag coimmunoprecipitation, fibroblast, kidney, PMID 12456798
- Il13 interacts with Stat5a (physical association; Il13 dna). chromatin immunoprecipitation assay, T-helper 2 cell, spleen, PMID 18820682
- Il17a interacts with Stat5a (physical association). chromatin immunoprecipitation assay, T cell, PMID 21278738
- Il17f interacts with Stat5a (physical association). chromatin immunoprecipitation assay, T cell, PMID 21278738
- Il2rb interacts with Stat5a (transcriptional regulation; Il2rb dna). chromatin immunoprecipitation assay, T cell, PMID 21516110
- Il4 interacts with Stat5a (physical association; Il4 dna). chromatin immunoprecipitation assay, T-helper 2 cell, spleen, PMID 18820682
- Il4ra interacts with Stat5a (physical association; Il4ra dna). chromatin immunoprecipitation assay, T cell, spleen, PMID 18820682
- Irf1 physically interacts with Stat5a (physical interaction). affinity chromatography technology, B cell, B-lymphocyte, PMID 8683142
- Jak2 physically interacts with Stat5a (physical interaction). anti tag coimmunoprecipitation, PMID 9575217
- Ldb1 interacts with Stat5a (physical association). chromatin immunoprecipitation assay, bone marrow, PMID 21186366
- POU2F1 physically interacts with Stat5a (physical interaction). coimmunoprecipitation, kidney cell line, PMID 14645506
- Phosphorylation of Stat5a by Ptpn2 (dephosphorylation; Ptpn2 as enzyme, Stat5a as enzyme target). dephosphorylation reaction, fibroblast, kidney, PMID 11773439
- Phosphorylation of Stat5a by Ptpn1 (dephosphorylation; Ptpn1 as enzyme, Stat5a as enzyme target). dephosphorylation reaction, fibroblast, kidney, PMID 10993888
- Ptpn11 physically interacts with Stat5a (physical interaction). affinity chromatography technology, lymphocyte, bone marrow cell line, PMID 12615921; coimmunoprecipitation, fibroblast, kidney, PMID 12615921
- Ptpn2 physically interacts with Stat5a (physical interaction). anti tag coimmunoprecipitation, fibroblast, kidney, PMID 11773439
- Rad50 interacts with Stat5a (physical association; Rad50 dna). chromatin immunoprecipitation assay, T-helper 2 cell, spleen, PMID 18820682
- Socs3 interacts with Stat5a (physical association; Socs3 dna). chromatin immunoprecipitation assay, T cell, spleen, PMID 18820682
- Stat4 interacts with Stat5a (transcriptional regulation; Stat5a dna). chromatin immunoprecipitation array, CD4-positive helper T cell, PMID 19710469
- Stat5a interacts with Lfng (physical association; Lfng dna). chromatin immunoprecipitation assay, T-helper 2 cell, lung, PMID 24367028
- Stat5a interacts with Uhrf1 (physical association; Uhrf1 dna). chromatin immunoprecipitation assay, T cell, spleen, PMID 24777532
- Stat5a physically interacts with Ptpn1 (physical interaction). gst pull down, fibroblast, kidney, PMID 10993888
- Tal1 interacts with Stat5a (physical association; Tal1 dna). chromatin immunoprecipitation assay, bone marrow, PMID 21186366
- Tbx21 interacts with Stat5a (physical association; Tbx21 dna). chromatin immunoprecipitation assay, T cell, PMID 21516110